# plcD (Phospholipase C D, P9WIA9), Mycobacterium tuberculosis H37Rv

Lipid metabolism enzyme curated in SwissLipids (SLP:000001398). Curated reactions: 2.

- H2O + 1,2-diacyl-sn-glycero-3-phosphocholine => choline phosphate + H+ + 1,2-diacyl-sn-glycerol [RHEA:10605]
- H2O + 1,2-dihexadecanoyl-sn-glycero-3-phosphocholine => choline phosphate + 1,2-dihexadecanoyl-sn-glycerol + H+ [RHEA:45305]